Pathway figure: MYC as master regulator of proliferative lipid metabolic pathways: fatty acid synthesis, fatty acid elongation, and glycerophospholipid synthesis
Paper: The MYC Oncogene Cooperates with Sterol Regulated Element-Binding Protein To Regulate Lipogenesis Essential for Neoplastic Growth. Arvin M. Gouw, et al. Cell Metab. ;30(3):556-572.e5. PMC6911354, F1
Automatic matches of the figure's words to Homo sapiens gene names (unchecked): HLA-DRB1, FASN, ACLY, ACACA, FAS, SCD, MYC, ELOVL6, ELOVL2, LPA, AGPAT1, CDS1
Automatic matches of the figure's words to Mus musculus gene names (unchecked): Fasn, Acly, Acaca, Fas, Myc, Elovl6, Elovl2, Agpat1, Mt1, Cds1

Caption: MYC as master regulator of proliferative lipid metabolic pathways: fatty acid synthesis, fatty acid elongation, and glycerophospholipid synthesis. (A) Schematic representation of DESI-MSI set-up used in this study. (B) Diagram showing that MYC and SREBP regulate multiple steps of the lipogenesis pathway uncovered in this study.
